Relations of Homo sapiens GINS2 in PhosphoSitePlus, through Pathway Commons

GINS2 has its phosphorylation controlled by ATR [PMID 17525332, 18077418, 18452278, 18669648, 19413330, 19651622 and 16 more].